RHEA:61388: biotin(in) + ATP + H2O = biotin(out) + ADP + phosphate + H(+)

Left side:
- biotin [biotinate] (inside): CHEBI:57586; formula C10H15N2O3S, charge -1; SMILES O=C([O-])CCCC[C@@H]1SC[C@@H]2NC(=O)N[C@@H]21
- ATP [ATP(4−)]: CHEBI:30616; formula C10H12N5O13P3, charge -4; SMILES Nc1ncnc2c1ncn2[C@@H]1O[C@H](COP(=O)([O-])OP(=O)([O-])OP(=O)([O-])[O-])[C@@H](O)[C@H]1O
- H2O [water]: CHEBI:15377; formula H2O, charge 0; SMILES O
Right side:
- biotin [biotinate] (outside): CHEBI:57586; formula C10H15N2O3S, charge -1; SMILES O=C([O-])CCCC[C@@H]1SC[C@@H]2NC(=O)N[C@@H]21
- ADP [ADP(3−)]: CHEBI:456216; formula C10H12N5O10P2, charge -3; SMILES Nc1ncnc2c1ncn2[C@@H]1O[C@H](COP(=O)([O-])OP(=O)([O-])[O-])[C@@H](O)[C@H]1O
- phosphate [hydrogenphosphate]: CHEBI:43474; formula HO4P, charge -2; SMILES O=P([O-])([O-])O
- H(+) [hydron]: CHEBI:15378; formula H, charge 1; SMILES [H+]
Reaction SMILES (left to right): [H][C@]12CS[C@@H](CCCCC(=O)[O-])[C@@]1([H])NC(=O)N2.NC1=NC=NC2=C1N=CN2[C@@H]1O[C@H](COP(=O)([O-])OP(=O)([O-])OP(=O)([O-])[O-])[C@@H](O)[C@H]1O.[H]O[H]>>[H][C@]12CS[C@@H](CCCCC(=O)[O-])[C@@]1([H])NC(=O)N2.NC1=NC=NC2=C1N=CN2[C@@H]1O[C@H](COP(=O)([O-])OP(=O)([O-])[O-])[C@@H](O)[C@H]1O.O=P([O-])([O-])O.[H+]
Status: approved, transport across a membrane, chemically balanced.

Literature: PMID:17145775
